EC 6.1.1.1: tyrosine-tRNA ligase (BRENDA) (part 2 of 7)
Reaction: ATP + L-tyrosine + tRNATyr = AMP + diphosphate + L-tyrosyl-tRNATyr

Protein in Escherichia coli: studied in [Grosse 1979, Chousterman 1988, Chousterman 1971, Buonocore 1972, Chousterman 1973, Jakes 1975, Bruton 1975, Hamano-Takaku 2000, Kiga 2002]; C6, purified enzyme [Airas 1999]; tyrS (P0AGJ9) [Kobayashi 2005, Iraha 2010, Venkat 2017, Skupinska 2017, Simonson 2016]
Reaction and mechanism in Escherichia coli: ATP + L-tyrosine + tRNATyr = AMP + diphosphate + L-tyrosyl-tRNATyr (mechanism) [Airas 1999]; ATP + L-tyrosine + tRNATyr = AMP + diphosphate + L-tyrosyl-tRNATyr (amino acid residues Y37 and Q195 are involved in substrate specificity determination) [Kiga 2002]
Natural substrates and products in Escherichia coli: ATP + tyrosine + tRNATyr -> AMP + Tyr-tRNATyr + diphosphate [Airas 1999]; ATP + L-beta-(5-hydroxy-2-pyridyl)-alanine + tRNATyr -> AMP + L-beta-(5-hydroxy-2-pyridyl)-alanine-tRNATyr + diphosphate (L-beta-(5-hydroxy-2-pyridyl)-alanine i.e. azatyrosine, mutant F130S shows 17fold higher activity in vivo than the wild-type enzyme) [Hamano-Takaku 2000]; ATP + L-tyrosine + tRNATyr -> AMP + L-Tyr-tRNATyr + diphosphate [Hamano-Takaku 2000, Kiga 2002]; ATP + L-tyrosine + tRNATyr -> AMP + diphosphate + L-tyrosyl-tRNATyr [Iraha 2010, Venkat 2017, Simonson 2016]
Substrates and products in Escherichia coli: AMP + diphosphate -> ATP [Buonocore 1972, Chousterman 1973]; AMP + diphosphate + L-tyrosyl-tRNATyr -> ATP + L-tyrosine + tRNATyr [Buonocore 1972]; ATP + tyrosine + tRNATyr -> AMP + Tyr-tRNATyr + diphosphate (r) [Buonocore 1972]; ATP + tyrosine + tRNATyr -> AMP + Tyr-tRNATyr + diphosphate (same affinity for tRNA or tRNA acylated with tyrosine) [Chousterman 1973]; ATP + tyrosine + tRNATyr -> AMP + Tyr-tRNATyr + diphosphate [Jakes 1975]; ATP + L-beta-(5-hydroxy-2-pyridyl)-alanine + tRNATyr -> AMP + L-beta-(5-hydroxy-2-pyridyl)-alanine-tRNATyr + diphosphate (L-beta-(5-hydroxy-2-pyridyl)-alanine i.e. azatyrosine, mutant F130S, and wild-type enzyme the latter showing low activity) [Hamano-Takaku 2000]; ATP + 3-iodo-L-tyrosine + tRNATyr -> AMP + L-Tyr-tRNATyr + diphosphate (mutant Y73V/Q195C and other mutants, no activity with the wild-type enzyme) [Kiga 2002]; ATP + 3-azido-L-tyrosine + tRNATyr -> AMP + diphosphate + 3-azido-L-tyrosyl-tRNATyr [Iraha 2010]; ATP + 3-iodo-L-tyrosine + tRNATyr -> AMP + diphosphate + 3-iodo-L-tyrosyl-tRNATyr [Iraha 2010]; ATP + D-tyrosine + tRNATyr -> AMP + diphosphate + D-tyrosyl-tRNATyr (enzyme TyrRS has a detectable, natural activity for the D-tyrosine stereoisomer, only tenfold less than for L-Tyr) [Simonson 2016]; residues Asp81, Tyr175, Gln179, and Gln201 coordinate the ammonium group of the L-Tyr ligand [Simonson 2016]
Cofactors in Escherichia coli: ATP [Airas 1999, Hamano-Takaku 2000, Kiga 2002, Iraha 2010, Venkat 2017, Simonson 2016]
Metals and ions in Escherichia coli: Mg2+ (required, spermidine can substitute for Mg2+ in the transacylation reaction, i.e. transfer of tyrosine from the tyrosine-AMP-enzyme complex to tRNA, but not in the tyrosine activation reaction, i.e. formation of the tyrosine-AMP-enzyme complex from tyrosine + ATP + enzyme) [Chousterman 1988]; Mg2+ no requirement if spermine is present [Chousterman 1971]; Mg2+ (required, shows regulatory function, binding of 1 Mg2+ per tRNA molecule for the transfer reaction, binding to the tRNA is weakened by chloride) [Airas 1999]; Mg2+ (required) [Hamano-Takaku 2000, Kiga 2002, Venkat 2017, Simonson 2016]
Inhibitors (-) in Escherichia coli: tRNATyr [Buonocore 1972]; AMP (inhibition is weakened by chloride) [Airas 1999]; chloride (inhibition in presence of 1 mM free Mg2+, no inhibition in presence of 10 mM free Mg2+) [Airas 1999]; diphosphate (inhibition is strengthened by chloride) [Airas 1999]; no inhibition by acetate up to 200 mM in presence of 1 mM free Mg2+ [Airas 1999]; sulfate (inhibition in presence of 1 mM free Mg2+) [Airas 1999]; acacetin (strong inhibition) [Skupinska 2017]; chrysin (strong inhibition) [Skupinska 2017]; epigallocatechin gallate (strong inhibition) [Skupinska 2017]; kaempferide (strong inhibition) [Skupinska 2017]; natural compounds as inhibitors of tyrosyl-tRNA synthetase, effects of various polyphenols, alkaloids, and terpenes-secondary metabolites produced by higher plants, overview. Most of them act as competitive inhibitors. Structure-activity relationship shows that the most potent flavonoid inhibitors contain hydroxyl group at position 5 and 7 of A ring and a -OCH3 group at position 4' of B ring [Skupinska 2017]
Ki in Escherichia coli: inhibition kinetics [Airas 1999]; 0.056 mM for diphosphate (in presence of 0.9 mM KCl, pH 7.4, 30°C) [Airas 1999]; 0.12 mM for diphosphate (in presence of 0.5 mM KCl, pH 7.4, 30°C) [Airas 1999]; 0.14 mM for diphosphate (in absence of KCl, pH 7.4, 30°C) [Airas 1999]; 0.35 mM for AMP (in absence of KCl, pH 7.4, 30°C) [Airas 1999]; 0.5 mM for AMP (in presence of 0.5 mM KCl, pH 7.4, 30°C) [Airas 1999]; 0.9 mM for AMP (in presence of 0.9 mM KCl, pH 7.4, 30°C) [Airas 1999]
KM in Escherichia coli: values for mutant strains [Buonocore 1972]; 0.0002 mM for L-tyrosyl-tRNATyr (deacylation) [Buonocore 1972]; 0.00052 mM for tRNATyr (acylation) [Buonocore 1972]; 0.008 mM for tyrosine (acylation) [Buonocore 1972]; 0.012 mM for tyrosine (ATP-diphosphate exchange reaction) [Buonocore 1972]; 0.5 mM for ATP (ATP-diphosphate exchange reaction) [Buonocore 1972]; stoichiometry of substrate binding [Jakes 1975]; kinetics [Airas 1999]; 0.000022 mM for tRNATyr (in absence of KCl, pH 7.4, 30°C) [Airas 1999]; 0.000037 mM for tRNATyr (in presence of 50 mM KCl, pH 7.4, 30°C) [Airas 1999]; 0.000093 mM for tRNATyr (in presence of 100 mM KCl, pH 7.4, 30°C) [Airas 1999]; 0.00024 mM for tRNATyr (in presence of 150 mM KCl, pH 7.4, 30°C) [Airas 1999]; 0.0033 mM for L-tyrosine (wild-type enzyme, pH 7.5, 30°C) [Hamano-Takaku 2000]; 0.018 mM for L-beta-(5-hydroxy-2-pyridyl)-alanine (wild-type enzyme, pH 7.5, 30°C) [Hamano-Takaku 2000]; 0.038 mM for L-beta-(5-hydroxy-2-pyridyl)-alanine (mutant F130S, pH 7.5, 30°C) [Hamano-Takaku 2000]; 0.066 mM for L-tyrosine (mutant F130S, pH 7.5, 30°C) [Hamano-Takaku 2000]; 0.0053 mM for L-tyrosine (pH 7.6, 37°C, wild-type enzyme) [Kiga 2002]; 0.13 mM for 3-iodo-L-tyrosine (pH 7.6, 37°C, mutant Y73V/Q195C) [Kiga 2002]; 0.14 mM for L-tyrosine (pH 7.6, 37°C, mutant Y73V/Q195C) [Kiga 2002]; 0.00037 mM for tRNATyr (pH 7.2, 37°C, tRNATyr aminoacylation activity, recombinant wild-type enzyme) [Venkat 2017]; 0.00042 mM for tRNATyr (pH 7.2, 37°C, tRNATyr aminoacylation activity, recombinant lysine acetylated enzyme mutant 144AcK) [Venkat 2017]; 0.00043 mM for ATP (pH 7.2, 37°C, Tyr activation activity, recombinant wild-type enzyme) [Venkat 2017]; 0.00045 mM for tRNATyr (pH 7.2, 37°C, tRNATyr aminoacylation activity, recombinant lysine acetylated enzyme mutant 85AcK) [Venkat 2017]; 0.00045 mM for ATP (pH 7.2, 37°C, Tyr activation activity, recombinant lysine acetylated enzyme mutant 144AcK) [Venkat 2017]; 0.00048 mM for tRNATyr (pH 7.2, 37°C, tRNATyr aminoacylation activity, recombinant lysine acetylated enzyme mutant 355AcK) [Venkat 2017]; 0.00049 mM for ATP (pH 7.2, 37°C, Tyr activation activity, recombinant lysine acetylated enzyme mutant 355AcK) [Venkat 2017]; 0.00071 mM for ATP (pH 7.2, 37°C, Tyr activation activity, recombinant lysine acetylated enzyme mutant 235AcK) [Venkat 2017]; 0.00223 mM for ATP (pH 7.2, 37°C, Tyr activation activity, recombinant lysine acetylated enzyme mutant 85AcK) [Venkat 2017]; 0.00669 mM for L-tyrosine (pH 7.2, 37°C, Tyr activation activity, recombinant lysine acetylated enzyme mutant 355AcK) [Venkat 2017]
KM in Escherichia coli: 0.00678 mM for L-tyrosine (pH 7.2, 37°C, Tyr activation activity, recombinant lysine acetylated enzyme mutant 85AcK) [Venkat 2017]; 0.00713 mM for L-tyrosine (pH 7.2, 37°C, Tyr activation activity, recombinant wild-type enzyme) [Venkat 2017]; 0.00728 mM for L-tyrosine (pH 7.2, 37°C, Tyr activation activity, recombinant lysine acetylated enzyme mutant 144AcK) [Venkat 2017]; 0.00845 mM for L-tyrosine (pH 7.2, 37°C, Tyr activation activity, recombinant lysine acetylated enzyme mutant 235AcK) [Venkat 2017]; calculation of the L-Tyr/D-Tyr binding free energy difference. Michaelis-Menten kinetics of wild-type and mutant enzymes [Simonson 2016]
kcat in Escherichia coli: 0.042 s-1 for L-beta-(5-hydroxy-2-pyridyl)-alanine (mutant F130S, pH 7.5, 30°C) [Hamano-Takaku 2000]; 0.11 s-1 for L-beta-(5-hydroxy-2-pyridyl)-alanine (wild-type enzyme, pH 7.5, 30°C) [Hamano-Takaku 2000]; 0.74 s-1 for L-tyrosine (wild-type enzyme, pH 7.5, 30°C) [Hamano-Takaku 2000]; 1.4 s-1 for L-tyrosine (mutant F130S, pH 7.5, 30°C) [Hamano-Takaku 2000]; 6.08 s-1 for L-tyrosine (wild-type enzyme, pH 7.5, 30°C) [Hamano-Takaku 2000]; 0.045 s-1 for L-tyrosine (pH 7.6, 37°C, mutant Y73V/Q195C) [Kiga 2002]; 0.43 s-1 for 3-iodo-L-tyrosine (pH 7.6, 37°C, mutant Y73V/Q195C) [Kiga 2002]; 12 s-1 for L-tyrosine (pH 7.6, 37°C, wild-type enzyme) [Kiga 2002]; 0.1 s-1 for ATP (pH 7.2, 37°C, Tyr activation activity, recombinant lysine acetylated enzyme mutant 235AcK) [Venkat 2017]; 0.1 s-1 for L-tyrosine (pH 7.2, 37°C, Tyr activation activity, recombinant lysine acetylated enzyme mutant 235AcK) [Venkat 2017]; 0.15 s-1 for tRNATyr (pH 7.2, 37°C, tRNATyr aminoacylation activity, recombinant lysine acetylated enzyme mutant 85AcK) [Venkat 2017]; 1.09 s-1 for tRNATyr (pH 7.2, 37°C, tRNATyr aminoacylation activity, recombinant lysine acetylated enzyme mutant 355AcK) [Venkat 2017]; 1.17 s-1 for tRNATyr (pH 7.2, 37°C, tRNATyr aminoacylation activity, recombinant lysine acetylated enzyme mutant 144AcK) [Venkat 2017]; 1.32 s-1 for tRNATyr (pH 7.2, 37°C, tRNATyr aminoacylation activity, recombinant wild-type enzyme) [Venkat 2017]; 2 s-1 for ATP (pH 7.2, 37°C, Tyr activation activity, recombinant lysine acetylated enzyme mutant 85AcK) [Venkat 2017]; 2 s-1 for L-tyrosine (pH 7.2, 37°C, Tyr activation activity, recombinant lysine acetylated enzyme mutant 85AcK) [Venkat 2017]; 11.9 s-1 for ATP (pH 7.2, 37°C, Tyr activation activity, recombinant lysine acetylated enzyme mutant 355AcK) [Venkat 2017]; 11.9 s-1 for L-tyrosine (pH 7.2, 37°C, Tyr activation activity, recombinant lysine acetylated enzyme mutant 355AcK) [Venkat 2017]; 12.3 s-1 for ATP (pH 7.2, 37°C, Tyr activation activity, recombinant lysine acetylated enzyme mutant 144AcK) [Venkat 2017]; 12.3 s-1 for L-tyrosine (pH 7.2, 37°C, Tyr activation activity, recombinant lysine acetylated enzyme mutant 144AcK) [Venkat 2017]; 14.2 s-1 for ATP (pH 7.2, 37°C, Tyr activation activity, recombinant wild-type enzyme) [Venkat 2017]; 14.2 s-1 for L-tyrosine (pH 7.2, 37°C, Tyr activation activity, recombinant wild-type enzyme) [Venkat 2017]
kcat/KM in Escherichia coli: 0.33 mM-1 s-1 for tRNATyr (pH 7.2, 37°C, tRNATyr aminoacylation activity, recombinant lysine acetylated enzyme mutant 85AcK) [Venkat 2017]; 2.27 mM-1 s-1 for tRNATyr (pH 7.2, 37°C, tRNATyr aminoacylation activity, recombinant lysine acetylated enzyme mutant 355AcK) [Venkat 2017]; 2.78 mM-1 s-1 for tRNATyr (pH 7.2, 37°C, tRNATyr aminoacylation activity, recombinant lysine acetylated enzyme mutant 144AcK) [Venkat 2017]; 3.51 mM-1 s-1 for tRNATyr (pH 7.2, 37°C, tRNATyr aminoacylation activity, recombinant wild-type enzyme) [Venkat 2017]; 10 mM-1 s-1 for L-tyrosine (pH 7.2, 37°C, Tyr activation activity, recombinant lysine acetylated enzyme mutant 235AcK) [Venkat 2017]; 140 mM-1 s-1 for ATP (pH 7.2, 37°C, Tyr activation activity, recombinant lysine acetylated enzyme mutant 235AcK) [Venkat 2017]; 290 mM-1 s-1 for L-tyrosine (pH 7.2, 37°C, Tyr activation activity, recombinant lysine acetylated enzyme mutant 85AcK) [Venkat 2017]; 900 mM-1 s-1 for ATP (pH 7.2, 37°C, Tyr activation activity, recombinant lysine acetylated enzyme mutant 85AcK) [Venkat 2017]; 1570 mM-1 s-1 for L-tyrosine (pH 7.2, 37°C, Tyr activation activity, recombinant lysine acetylated enzyme mutant 144AcK) [Venkat 2017]; 1780 mM-1 s-1 for L-tyrosine (pH 7.2, 37°C, Tyr activation activity, recombinant lysine acetylated enzyme mutant 355AcK) [Venkat 2017]; 1990 mM-1 s-1 for L-tyrosine (pH 7.2, 37°C, Tyr activation activity, recombinant wild-type enzyme) [Venkat 2017]; 24290 mM-1 s-1 for ATP (pH 7.2, 37°C, Tyr activation activity, recombinant lysine acetylated enzyme mutant 355AcK) [Venkat 2017]; 27330 mM-1 s-1 for ATP (pH 7.2, 37°C, Tyr activation activity, recombinant lysine acetylated enzyme mutant 144AcK) [Venkat 2017]; 33020 mM-1 s-1 for ATP (pH 7.2, 37°C, Tyr activation activity, recombinant wild-type enzyme) [Venkat 2017]
Function in Escherichia coli: evolution (TyrRS is a member of class I aminoacyl-tRNA synthetases) [Venkat 2017]; malfunction (lysine acetylation can be a possible mechanism for modulating aminoacyl-tRNA synthetases enzyme activities, thus affecting translation. Of recombinantly expressed site-specifically acetylated TyrRS variants, TyrRS-85AcK and -235AcK show dramatic decreases in activity. Variant TyrRS-238AcK has no detectable activity, while variants TyrRS-144AcK and -355AcK have similar activities compared to the wild-type TyrRS. TyrRS-85AcK has a fivefold increase in the KM value for ATP, indicating its role in ATP binding. TyrRS-235AcK has slightly changed KM values for both ATP and tyrosine but a 200fold decrease in catalytic efficiency, suggesting its role in catalysis. K235 and K238 of TyrRS characterized in this study are the two lysine residues in the KMSKS motif. Kinetics for acetylated mutant variants, overview) [Venkat 2017]; lysine acetylation could be a possible mechanism for modulating aminoacyl-tRNA synthetases enzyme activities, thus affecting translation [Venkat 2017]; malfunction (of six mutants tested, two are active towards D-Tyr; one of these has an inverted stereospecificity, with a large preference for D-Tyr, but its activity is low) [Simonson 2016]; the TyrRS stereospecificity is robust towards charge rearrangements near the ligand. Whereas most aminoacyl-tRNA synthetases (aaRSs) have a strong preference for their L-amino acid substrate, TyrRS has a detectable, natural activity for the D-tyrosine stereoisomer, only tenfold less than for L-Tyr; additional protection against D-Tyr is usually provided by another enzyme, D-aminoacyl-tRNA hydrolase. Enzyme molecular dynamics simulations using the crystal structure of Escherichia coli TyrRS bound to a tyrosyl adenylate analogue, PDB ID 1VBM [Simonson 2016]
Expression in Escherichia coli: down-regulated (lysine acetylation can be a possible mechanism for modulating aminoacyl-tRNA synthetases enzyme activities, thus affecting translation) [Venkat 2017]
Localisation in Escherichia coli: soluble [Buonocore 1972]
Post-translational modification in Escherichia coli: acetylation (tyrosyl-tRNA synthetase (TyrRS) in Escherichia coli is acetylated at multiple lysine residues. Acetylation at K85, K235, and K238 impairs the enzyme activity, by genetic-code-expansion strategy to site-specifically incorporate Nepsilonacetyl-l-lysine into selected positions of TyrRS for in vitro characterization. Lysine residue K355 is never acetylated. Most acetylated lysine residues in TyrRS are sensitive to the Escherichia coli deacetylase CobB but not YcgC, overview. Mapping of acetylated lysine residues on the crystal structure of TyrRS, PDB ID 1VBM) [Venkat 2017]
Variants in Escherichia coli: F130S (construction of a plasmid library of randomly mutated gene tyrS by PCR, isolation of a mutant R-6-A-7 which incorporates L-beta-(5-hydroxy-2-pyridyl)-alanine in transformed Escherichia coli cells in vivo, increased temperature instability) [Hamano-Takaku 2000]; Q179A (site-directed mutagenesis, reduced activity with L-tyrosine, no activity with 3-iodo-L-tyrosine) [Kiga 2002]; Q179E (inactive mutant) [Kiga 2002]; Q179N (site-directed mutagenesis, reduced activity with L-tyrosine, no activity with 3-iodo-L-tyrosine) [Kiga 2002]; Q179S (site-directed mutagenesis, reduced activity with L-tyrosine, no activity with 3-iodo-L-tyrosine) [Kiga 2002]; Q179Y (inactive mutant) [Kiga 2002]; Q195A (site-directed mutagenesis, active with L-tyrosine, low activity with 3-iodo-L-tyrosine) [Kiga 2002]; Q195C (site-directed mutagenesis, reduced activity with L-tyrosine, low activity with 3-iodo-L-tyrosine) [Kiga 2002]; Q195D (site-directed mutagenesis, highly reduced activity with L-tyrosine, low activity with 3-iodo-L-tyrosine) [Kiga 2002]; Q195E (site-directed mutagenesis, active with L-tyrosine, no activity with 3-iodo-L-tyrosine) [Kiga 2002]; Q195F (inactive mutant) [Kiga 2002]; Q195G (site-directed mutagenesis, reduced activity with L-tyrosine, no activity with 3-iodo-L-tyrosine) [Kiga 2002]; Q195H (site-directed mutagenesis, active with L-tyrosine, no activity with 3-iodo-L-tyrosine) [Kiga 2002]; Q195I (site-directed mutagenesis, highly reduced activity with L-tyrosine, no activity with 3-iodo-L-tyrosine) [Kiga 2002]; Q195K (inactive mutant) [Kiga 2002]; Q195L (site-directed mutagenesis, reduced activity with L-tyrosine, no activity with 3-iodo-L-tyrosine) [Kiga 2002]; Q195M (site-directed mutagenesis, highly reduced activity with L-tyrosine, no activity with 3-iodo-L-tyrosine) [Kiga 2002]; Q195N (site-directed mutagenesis, reduced activity with L-tyrosine, low activity with 3-iodo-L-tyrosine) [Kiga 2002]; Q195R (inactive mutant) [Kiga 2002]; Q195S (site-directed mutagenesis, active with L-tyrosine, low activity with 3-iodo-L-tyrosine) [Kiga 2002]; Q195T (site-directed mutagenesis, active with L-tyrosine, no activity with 3-iodo-L-tyrosine) [Kiga 2002]; Q195V (site-directed mutagenesis, reduced activity with L-tyrosine, no activity with 3-iodo-L-tyrosine) [Kiga 2002]; Q195W (inactive mutant) [Kiga 2002]; Q195Y (site-directed mutagenesis, reduced activity with L-tyrosine, no activity with 3-iodo-L-tyrosine) [Kiga 2002]; Y37A/Q195A (inactive mutant) [Kiga 2002]
Variants in Escherichia coli: Y37A/Q195C (site-directed mutagenesis, active with L-tyrosine and 3-iodo-L-tyrosine, preference for the latter, reduced overall activity) [Kiga 2002]; Y37A/Q195N (inactive mutant) [Kiga 2002]; Y37A/Q195S (site-directed mutagenesis, equally low activity with L-tyrosine and 3-iodo-L-tyrosine) [Kiga 2002]; Y37I/Q195A (site-directed mutagenesis, equally low activity with L-tyrosine and 3-iodo-L-tyrosine) [Kiga 2002]; Y37I/Q195C (inactive mutant) [Kiga 2002]; Y37I/Q195N (inactive mutant) [Kiga 2002]; Y37I/Q195S (inactive mutant) [Kiga 2002]; Y37L/Q195A (site-directed mutagenesis, highly reduced activity with L-tyrosine, no activity with 3-iodo-L-tyrosine) [Kiga 2002]; Y37L/Q195C (site-directed mutagenesis, equally low activity with L-tyrosine and 3-iodo-L-tyrosine) [Kiga 2002]; Y37L/Q195N (site-directed mutagenesis, highly reduced activity with L-tyrosine, no activity with 3-iodo-L-tyrosine) [Kiga 2002]; Y37L/Q195S (inactive mutant) [Kiga 2002]; Y37V/Q195N (site-directed mutagenesis, active with L-tyrosine and 3-iodo-L-tyrosine, preference for the latter, reduced overall activity) [Kiga 2002]; Y37V/Q195S (site-directed mutagenesis, reduced activity with L-tyrosine and 3-iodo-L-tyrosine) [Kiga 2002]; Y73A (site-directed mutagenesis, equally active with L-tyrosine and 3-iodo-L-tyrosine) [Kiga 2002]; Y73F (site-directed mutagenesis, active with L-tyrosine, no activity with 3-iodo-L-tyrosine) [Kiga 2002]; Y73G (site-directed mutagenesis, equally active with L-tyrosine and 3-iodo-L-tyrosine, reduced overall activity) [Kiga 2002]; Y73H (site-directed mutagenesis, active with L-tyrosine, and slightly active with 3-iodo-L-tyrosine) [Kiga 2002]; Y73I (site-directed mutagenesis, active with L-tyrosine and 3-iodo-L-tyrosine, preference for the latter) [Kiga 2002]; Y73L (site-directed mutagenesis, equally active with L-tyrosine and 3-iodo-L-tyrosine) [Kiga 2002]; Y73M (site-directed mutagenesis, equally active with L-tyrosine and 3-iodo-L-tyrosine) [Kiga 2002]; Y73S (site-directed mutagenesis, active with L-tyrosine and 3-iodo-L-tyrosine, preference for the first) [Kiga 2002]; Y73V (site-directed mutagenesis, equally active with L-tyrosine and 3-iodo-L-tyrosine) [Kiga 2002]; Y73V/Q195A (site-directed mutagenesis, active with L-tyrosine and 3-iodo-L-tyrosine, preference for the latter, reduced overall activity) [Kiga 2002]; Y73V/Q195C (site-directed mutagenesis, 10fold more active with 3-iodo-L-tyrosine than with L-tyrosine, reduced overall activity) [Kiga 2002]
Variants in Escherichia coli: of recombinantly expressed site-specifically acetylated TyrRS variants, TyrRS-85AcK and -235AcK show dramatic decreases in activity. Variant TyrRS-238AcK has no detectable activity, while variants TyrRS-144AcK and -355AcK have similar activities compared to the wild-type TyrRS. TyrRS-85AcK has a fivefold increase in the KM value for ATP, indicating its role in ATP binding. TyrRS-235AcK has slightly changed KM values for both ATP and tyrosine but a 200fold decrease in catalytic efficiency, suggesting its role in catalysis [Venkat 2017]; D41N (site-directed mutagenesis) [Simonson 2016]; D81H/Q179E/Q201D (site-directed mutagenesis, the mutant shows no activity for L-Tyr and D-Tyr) [Simonson 2016]; D81K/Q179E (site-directed mutagenesis, the mutant shows no activity for L-Tyr and D-Tyr) [Simonson 2016]; D81K/Q179E/Q201D (site-directed mutagenesis, the mutant shows no activity for L-Tyr and D-Tyr) [Simonson 2016]; D81N (site-directed mutagenesis, the mutant shows a preference for L-Tyr that is much stronger than for the wild-type TyrRS. The ligand ammonium is coordinated at the L-Tyr endpoint by Asp41 (which replaces Asp81 in the coordination shell) and Tyr175 but not Gln179. At the D-Tyr endpoint, the ligand ammonium is coordinated by a mixture of Gln201, Tyr175, Asp41, and sometimes weakly by Gln179) [Simonson 2016]; D81R (site-drected mutagenesis, the mutant shows low activity for L-Tyr and D-Tyr, and the same KM value for L-Tyr compared to wild-type enzyme, the mutant is D-Tyr specific, but with low activity) [Simonson 2016]; computational mutant design using the crystal structure of Escherichia coli TyrRS bound to a tyrosyl adenylate analogue, PDB ID 1VBM [Simonson 2016]
Subunits in Escherichia coli: dimer (2 * 47000, SDS-PAGE) [Chousterman 1973]; three-dimensional modeling of the Escherichia coli enzyme constructed on the basis of the X-ray crystal structure of Bacillus stearothermophilus enzyme complexed with tyrosinyl adenylate, PDB code 3TS1 [Hamano-Takaku 2000]; homodimer [Simonson 2016]
Molecular weight in Escherichia coli: 90000 Da (sucrose density gradient centrifugation) [Buonocore 1972]; 47000 Da (2 * 47000, SDS-PAGE) [Chousterman 1973]; 97000 Da (PAGE) [Chousterman 1973]
pH optimum in Escherichia coli: 7.4 (assay at) [Airas 1999]; 7.5 (assay at) [Hamano-Takaku 2000]; 7.6 (assay at) [Kiga 2002]; 7.2 (assay at) [Venkat 2017]; 7.8 (assay at) [Simonson 2016]
Temperature optimum in Escherichia coli: 30 °C (assay at) [Airas 1999, Hamano-Takaku 2000]; 37 °C (assay at) [Kiga 2002, Venkat 2017, Simonson 2016]
Thermal stability in Escherichia coli: 46 °C (40% loss of activity in 4-12 min, depending on the bacterial strains used for purification, stabilization by substrates) [Buonocore 1972]; 50 °C (10 min, wild-type enzyme is not affected, while the mutant F130S is almost completely inactivated) [Hamano-Takaku 2000]
Stability in Escherichia coli: Tyrosine and/or ATP stabilize [Buonocore 1972]
Storage in Escherichia coli: 4°C, 20 mM Tris-HCl buffer, pH 7, 80% loss of activity within 48 h, 5% loss of activity in presence of 10% glycerol and 3 mM 2-mercaptoethanol [Buonocore 1972]; -20°C, 0.025 M potassium phosphate buffer, pH 6.7, 0.01 M 2-mercaptoethanol, 50% glycerol, no loss of activity in 6 months [Chousterman 1973]; -20°C [Bruton 1975]
Crystal structure in Escherichia coli: hanging drop vapor-diffusion method. Crystal structures of TyrRS catalytic domain, in complex with L-tyrosine and L-tyrosyladenylate analogue, 5'-O-[N-(L-tyrosyl)sulfamoyl]adenosine, are solved at 2.0 A and 2.7 A resolution [Kobayashi 2005]; the iodoTyrRS-ec-3-azide-L-tyrosine structure is determined at a resolution of 1.8 A [Iraha 2010]
Cloning in Escherichia coli: gene tyrS, expression of wild-type and mutant enzymes as His-tagged proteins in strain JM109 [Hamano-Takaku 2000]; overexpression of His-tagged wild-type and mutants in strain BL21(DE3) [Kiga 2002]; catalytic domain (residues 1-322) [Kobayashi 2005]; into the vectors pACYC184 and pAp102 [Iraha 2010]; gene tyrS, recombinant expression of His6-tagged wild-type enzyme and site-specifically acetylated TyrRS variants in Escherichia coli strain BL21(DE3) cells [Venkat 2017]; gene tyrS, recombinant expression of His-tagged wild-type enzyme in Escherichia coli strain BL21(DE3), recombinant expression of His-tagged mutant enzymes in Saccharomyces cerevisiae strain BY4742 [Simonson 2016]
Purification in Escherichia coli: recombinant HIs-tagged wild-type and mutant F130S from strain JM109 [Hamano-Takaku 2000]; recombinant His-tagged wild-type and mutant enzymes from strain BL21(DE3) [Kiga 2002]; catalytic domain (residues 1-322) [Kobayashi 2005]; recombinant His6-tagged wild-type enzyme and site-specifically acetylated TyrRS variants from Escherichia coli strain BL21(DE3) cells [Venkat 2017]; recombinant enzyme from Escherichia coli strain BL21(DE3) by nickel affinity chromatography to homogeneity, recombinant His-tagged mutant enzymes from Saccharomyces cerevisiae strain BY4742 by nickel affinity chromatography to over 90% purity [Simonson 2016]
Application in Escherichia coli: biotechnology (site-specific incorporation of 3-iodo-L-tyrosine into proteins in a cell-free system for use in specialized in vitro translation systems) [Kiga 2002]; biotechnology (the present engineering allows Escherichia coli TyrRS variants for non-natural amino acids to be developed in Escherichia coli, for use in both eukaryotic and bacterial cells for genetic code expansion) [Iraha 2010]; drug development (TyrRS enzymes are candidates for therapeutic targets in the prevention and therapy of microbial infections) [Skupinska 2017]
Names used in Escherichia coli: Tyrosine tRNA synthetase [Airas 1999, Hamano-Takaku 2000]; TyrRS [Airas 1999, Hamano-Takaku 2000, Kiga 2002, Kobayashi 2005, Iraha 2010, Venkat 2017, Skupinska 2017, Simonson 2016]; Tyrosyl-tRNA synthetase [Kiga 2002, Iraha 2010, Venkat 2017, Skupinska 2017, Simonson 2016]; tyrS [Venkat 2017, Simonson 2016]

References:
[Grosse 1979] Grosse, F.; Krauss, G.; Kownatzki, R.; Maass, G. The binding of tyrosinyl-5'-AMP to tyrosyl synthetase (E. coli) (1979), Nucleic Acids Res., 6, 1631-1638.
[Chousterman 1988] Chousterman, S.; Chapeville, F. Tyrosyl-tRNA synthetase of Escherichia coli B. Role of magnesium in the reaction catalyzed by the enzyme (1988), Eur. J. Biochem., 35, 46-50.
[Chousterman 1971] Chousterman, S.; Chapeville, F. Escherichia coli tyrosyl-tRNA synthetase. Influence of magnesium ions on the enzme activity (1971), FEBS Lett., 17, 153-157.
[Buonocore 1972] Buonocore, V.; Harris, M.H.; Schlesinger, S. Properties of tyrosyl transfer ribonucleic acid synthetase from two tyrS mutants of Escherichia coli K-12 (1972), J. Biol. Chem., 247, 843-4849.
[Chousterman 1973] Chousterman, S.; Chapeville, F. Tyrosyl-tRNA synthetase of Escherichia coli B (1973), Eur. J. Biochem., 35, 51-56.
[Jakes 1975] Jakes, R.; Fersht, A.R. Tyrosyl-tRNA synthetase from Escherichia coli. Stoichiometry of ligand binding and of half-of-the-sites reactivity in aminoacylation (1975), Biochemistry, 14, 3344-3350.
[Bruton 1975] Bruton, C.; Jakes, R.; Atkinson, T. Gram-scale purification of methionyl-tRNA and tyrosyl-tRNA synthetases from Escherichia coli (1975), Eur. J. Biochem., 59, 327-333.
[Airas 1999] Airas, R.K. Chloride affects the interaction between tyrosyl-tRNA synthetase and tRNA (1999), Biochim. Biophys. Acta, 1472, 51-61.
[Hamano-Takaku 2000] Hamano-Takaku, F.; Iwama, T.; Saito-Yano, S.; Takaku, K.; Monden, Y.; Kitabatake, M.; Soll, D.; Nishimura, S. A mutant Escherichia coli tyrosyl-tRNA synthetase utilizes the unnatural amino acid azatyrosine more efficiently than tyrosine (2000), J. Biol. Chem., 275, 40324-40328.
[Kiga 2002] Kiga, D.; Sakamoto, K.; Kodama, K.; Kigawa, T.; Matsuda, T.; Yabuki, T.; Shirouzu, M.; Harada, Y.; Nakayama, H.; Takio, K.; Hasegawa, Y.; Endo, Y.; Hirao, I.; Yokoyama, S. An engineered Escherichia coli tyrosyl-tRNA synthetase for site-specific incorporation of an unnatural amino acid into proteins in eukaryotic translation and its application in a wheat germ cell-free system (2002), Proc. Natl. Acad. Sci. USA, 99, 9715-9720.
[Kobayashi 2005] Kobayashi, T.; Takimura, T.; Sekine, R.; Kelly, V.P.; Kamata, K.; Sakamoto, K.; Nishimura, S.; Yokoyama, S. Structural snapshots of the KMSKS loop rearrangement for amino acid activation by bacterial tyrosyl-tRNA synthetase (2005), J. Mol. Biol., 346, 105-117.
[Iraha 2010] Iraha, F.; Oki, K.; Kobayashi, T.; Ohno, S.; Yokogawa, T.; Nishikawa, K.; Yokoyama, S.; Sakamoto, K. Functional replacement of the endogenous tyrosyl-tRNA synthetase-tRNATyr pair by the archaeal tyrosine pair in Escherichia coli for genetic code expansion (2010), Nucleic Acids Res., 38, 3682-3691.
[Venkat 2017] Venkat, S.; Gregory, C.; Gan, Q.; Fan, C. Biochemical characterization of the lysine acetylation of tyrosyl-tRNA synthetase in Escherichia coli (2017), ChemBioChem, 18, 1928-1934 .
[Skupinska 2017] Skupinska, M.; Stepniak, P.; Letowska, I.; Rychlewski, L.; Barciszewska, M.; Barciszewski, J.; Giel-Pietraszuk, M. Natural compounds as inhibitors of tyrosyl-tRNA synthetase (2017), Microb. Drug Resist., 23, 308-320 .
[Simonson 2016] Simonson, T.; Ye-Lehmann, S.; Palmai, Z.; Amara, N.; Wydau-Dematteis, S.; Bigan, E.; Druart, K.; Moch, C.; Plateau, P. Redesigning the stereospecificity of tyrosyl-tRNA synthetase (2016), Proteins, 84, 240-253 .